Curated chemical-gene interactions, Comparative Toxicogenomics Database
Organism: Homo sapiens

Effects on cell and tissue processes:
- the compound results in increased positive regulation of defecation, in Intestines (PMID 10422349, 9663731)

Compound: Psyllium (MeSH D011620)
